OptFlux repository model Arabidopsis_core_model: proline degradation
Organism: Arabidopsis thaliana
5 reactions and 3 genes.

reaction | equation | compartment | EC | gene rule | PMID
ProDHNAD_m: Pro dehydrogenase | NAD+ + Proline => 2 H+, proton + NADH + 1-Pyrroline-5-carboxylate | mitochondrion | 1.5.99.8 | ERD5 [AT3G30775] or AT5G38710 | -
P5CDHNAD_m: P5C dehydrogenase | NAD+ + 2 H2O, water + 1-Pyrroline-5-carboxylate => H+, proton + NADH + Glutamate | mitochondrion | 1.5.1.12 | ALDH12A1 [AT5G62530] | -
P5CDHNADP_m: P5C dehydrogenase | 2 H2O, water + NADP+ + 1-Pyrroline-5-carboxylate => H+, proton + NADPH + Glutamate | mitochondrion | 1.5.1.12 | ALDH12A1 [AT5G62530] | -
ProDHNADP_m: Pro dehydrogenase | NADP+ + Proline => 2 H+, proton + NADPH + 1-Pyrroline-5-carboxylate | mitochondrion | 1.5.99.8 | ERD5 [AT3G30775] or AT5G38710 | -
P5CDHNAD_h: P5C dehydrogenase | 2 H2O, water + NAD+ + 1-Pyrroline-5-carboxylate => H+, proton + NADH + Glutamate | chloroplast | 1.5.1.12 | ALDH12A1 [AT5G62530] | -